ESX1 (ESX homeobox 1)
Homo sapiens, CollecTRI

Content: signed transcription factor to target gene interactions collected from curated and text-mined resources

Repressed targets (1):
- KRAS (KRas proto-oncogene, GTPase): ExTRI, GOA; PMID 15897875
